iACB23LX: Novel high-quality model of A. baumannii ATCC 17978 (BioModels MODEL2309120001): Propanoate metabolism
Organism: Acinetobacter baumannii ATCC 17978
18 reactions and 43 genes.

1. Methylglyoxal synthase, EC 4.2.3.3
   Dihydroxyacetone phosphate -> Methylglyoxal + Phosphate  (cytosol)
   Genes: YP_001085685.1 (can also be spontaneous)

2. Aldose reductase (methylglyoxal), EC 1.1.1.-
   H+ + Methylglyoxal + NADPH -> Acetol cytosol + NADP+  (cytosol)
   Genes: YP_001083459.1 or YP_001083627.1 or YP_001083982.1 or YP_001084154.1 or YP_001084159.1 or YP_001084164.1 or YP_001084213.1 or YP_001085229.1 or YP_001086012.1 or YP_001086363.1 or YP_001086427.1 or YP_001086430.1

3. (S)-Methylmalonate semialdehyde:NAD+ oxidoreductase (CoA-propanoylating), EC 1.2.1.27
   CoA + (S)-Methylmalonate semialdehyde + NAD+ -> CO2 + NADH + Propanoyl-CoA  (cytosol)
   Genes: YP_001085261.1

4. Propionyl-CoA carboxylase, EC 6.4.1.3
   ATP + Bicarbonate + Propanoyl-CoA -> ADP + H+ + (S)-Methylmalonyl-CoA + Phosphate  (cytosol)
   Genes: YP_001086011.1

5. Phosphate acetyltransferase, EC 2.3.1.222, 2.3.1.8
   Phosphate + Propanoyl-CoA -> CoA + Propanoyl phosphate  (cytosol)
   Genes: YP_001083538.1 or YP_001085362.2

6. Propionate kinase, EC 2.7.2.15
   ADP + Propanoyl phosphate <-> ATP + Propionate (n-C3:0)  (cytosol)
   Genes: YP_001083539.1

7. 2-methylcitrate synthase, EC 2.3.3.5
   H2O + Oxaloacetate + Propanoyl-CoA -> 2-Methylcitrate + CoA + H+  (cytosol)
   Genes: YP_001085725.1

8. (2S,3S)-2-hydroxybutane-1,2,3-tricarboxylate hydro-lyase
   2-Methylcitrate + 3 H+ -> 2-Methyl-trans-aconitate + H2O  (cytosol)
   Genes: YP_001083171.2

9. 2-methylaconitate isomerase
   2-Methyl-trans-aconitate -> Cis-2-Methylaconitate + 3 H+  (cytosol)
   Genes: YP_001085776.1

10. 2-methylisocitrate dehydratase, EC 4.2.1.99
   Cis-2-Methylaconitate + H2O -> Methylisocitrate  (cytosol)
   Genes: YP_001083171.2 and YP_001085157.1

11. Methylisocitrate lyase, EC 4.1.3.30
   Methylisocitrate -> Pyruvate + Succinate  (cytosol)
   Genes: YP_001083170.1

12. B alanine pyruvate aminotransferase, EC 2.6.1.18
   Beta-Alanine + Pyruvate <-> L-Alanine + Malonate semialdehyde  (cytosol)
   Genes: YP_001085262.1

13. Methylmalonate-semialdehyde dehydrogenase (malonic semialdehyde), EC 1.2.1.18, 1.2.1.27
   CoA + Malonate semialdehyde + NAD+ -> Acetyl-CoA + CO2 + NADH  (cytosol)
   Genes: YP_001085261.1

14. Acetyl-CoA carboxylase, EC 6.4.1.2
   Acetyl-CoA + ATP + Bicarbonate -> ADP + H+ + Malonyl CoA + Phosphate  (cytosol)
   Genes: YP_001085040.1 or (YP_001083659.1 and YP_001084300.1) or (YP_001083659.1 and YP_001084403.1) or (YP_001083659.1 and YP_001085040.1) or (YP_001084300.1 and YP_001085039.1) or (YP_001084300.1 and YP_001085040.1) or (YP_001084300.1 and YP_001085877.1) or (YP_001084403.1 and YP_001085039.1) or (YP_001084403.1 and YP_001085040.1) or (YP_001084403.1 and YP_001085877.1) or (YP_001085039.1 and YP_001085040.1) or (YP_001085040.1 and YP_001085877.1)

15. 3-oxopropionyl-CoA:NAD+ oxidoreductase
   2 H+ + Malonyl CoA + NADPH -> 3-oxopropionyl-CoA + H2O + NADP+  (cytosol)

16. 3-hydroxypropionyl-CoA:NADP+ oxidoreductase, EC 1.1.1.-
   3-oxopropionyl-CoA + H+ + NADPH -> 3-Hydroxypropionyl-CoA + NADP+  (cytosol)

17. 3-Hydroxypropionyl-CoA hydro-lyase, EC 4.2.1.116, 4.2.1.17
   3-Hydroxypropionyl-CoA <-> H2O + Propenoyl-CoA  (cytosol)
   Genes: YP_001083195.1 or YP_001083196.1 or YP_001083628.1 or YP_001083975.1 or YP_001084143.1 or YP_001084371.1 or YP_001084372.1 or YP_001084404.1 or YP_001084597.1 or YP_001085567.1 or YP_001086009.1

18. Succinyl-CoA synthetase (ADP-forming), EC 6.2.1.5
   ATP + CoA + Succinate <-> ADP + Phosphate + Succinyl-CoA  (cytosol)
   Genes: YP_001085733.1 and YP_001085734.1